Causal activity model. Organism: Homo sapiens.

1. cargo receptor activity, enabled by LRP1 [direct assay: PMID 31326693]
   input: SOD3 [PMID 31326693]
   occurs in: plasma membrane (part of macrophage) [GO_REF:0000033]
   part of: regulation of acute inflammatory response [PMID 31326693]
   directly positively regulates (+) step 2 (SOD3 superoxide dismutase activity) [direct assay: PMID 31326693]

2. superoxide dismutase activity, enabled by SOD3 [direct assay: PMID 15761197]
   occurs in: extracellular region [PMID 31326693]
   part of: acute inflammatory response [PMID 31326693]
   small-molecule activator (+): lipopolysaccharide

Gene products: LRP1, SOD3

Model: SOD3 uptake and release from vesicles modulate macrophage inlfammatory response. (Human)